Organism: Methanosarcina barkeri

Member: Monomethylamine methyltransferase MtmB1, gene mtmB1, UniProt O30642, EC 2.1.1.248
  Co(I)-[methylamine-specific corrinoid protein] + methylamine + H(+) = methyl-Co(III)-[methylamine-specific corrinoid protein] + NH4(+) [RHEA:26059] PMID:9195968
  Function: Catalyzes the transfer of the methyl group from monomethylamine to the corrinoid cofactor of MtmC (MtmC1 or MtmC2).
Member: Monomethylamine methyltransferase MtmB2, gene mtmB2, UniProt Q9P9L4, EC 2.1.1.248
  Co(I)-[methylamine-specific corrinoid protein] + methylamine + H(+) = methyl-Co(III)-[methylamine-specific corrinoid protein] + NH4(+) [RHEA:26059]
Member: Monomethylamine corrinoid protein 1, gene mtmC1, UniProt O30641
  Function: Acts as a methyl group carrier between MtmB and MtbA.
Member: Monomethylamine corrinoid protein 2, gene mtmC2, UniProt Q9P9L5
  Function: Acts as a methyl group carrier between MtmB and MtbA.
Member: [Co(II) methylated amine-specific corrinoid protein] reductase, gene ramA, UniProt B8Y445, EC 1.16.99.1
  2 Co(II)-[methylamine-specific corrinoid protein] + AH2 + ATP + H2O => 2 Co(I)-[methylamine-specific corrinoid protein] + A + ADP + phosphate + 3 H(+) [RHEA:65816] PMID:19043046
  2 Co(II)-[dimethylamine-specific corrinoid protein] + AH2 + ATP + H2O => 2 Co(I)-[dimethylamine-specific corrinoid protein] + A + ADP + phosphate + 3 H(+) [RHEA:65832] PMID:19043046
  2 Co(II)-[trimethylamine-specific corrinoid protein] + AH2 + ATP + H2O => 2 Co(I)-[trimethylamine-specific corrinoid protein] + A + ADP + phosphate + 3 H(+) [RHEA:65836] PMID:19043046
  Cofactors: [4Fe-4S] cluster
  Evidence for the pathway: experimental (PMID:19043046)

Pathway: methanogenesis from methylamine (one-carbon metabolism) in Methanosarcina barkeri.
